Curated chemical-gene interactions, Comparative Toxicogenomics Database
Organism: Rattus norvegicus

The compound binds to protein:
- Ahr (PMID 6329540)

Compound: 3-nitrobenzo(a)pyrene (MeSH C042055)
